Complex: Microprocessor complex
Organism: Mus musculus
Complex Portal accession: CPX-3081

Responsible for the processing of the primary transcripts during the generation of microRNAs, cleaving the primary transcript (pri-miRNA) at the stem of a hairpin structure to form the mature approximately 22 nucleotide miRNA. May also play a role in the destabilization of mRNAs and other RNA types. DGCR8 may play a major role in substrate recognition by directly anchoring at the ssRNA-dsRNA junction. DGCR8 also interacts with the stem of approximately 33 bp and the terminal loop for full activity although the terminal loop structure is not critical for DGCR8 binding and cleavage reaction. Binding of DGCR8 to the RNA positions the processing center of DROSHA approximately 11 bp from the junction, DROSHA then catalyses the substrate, with its two RNase III domains forming an intramolecular dimer where the domain 1 cuts the 3-prime strand while the domain 2 cleaves the 5-prime strand of pri-miRNAs, independently of each other. The Microprocessor recognizes and cleaves hairpin structures at the 5-prime UTR and the coding region of Dgcr8 mRNA. This self-regulation by the negative feedback loop contributes to the homeostatic control of miRNA generation.

Properties: Both DROSHA and DGCR8 self-associate so may be present with more than one copy in the complex. Complex molecular weight = ∼650 kDa.

Gene Ontology: ribonuclease III activity (GO:0004525); primary miRNA processing (GO:0031053); miRNA binding (GO:0035198); microprocessor complex (GO:0070877)

Components:
- heme (CHEBI:30413)
- Drosha (Ribonuclease 3, UniProt Q5HZJ0)
- Dgcr8 (Microprocessor complex subunit DGCR8, UniProt Q9EQM6)

EC: 3.1.26.3
Evidence: biological system reconstruction evidence based on orthology evidence used in manual assertion (ECO:0005544)